Caption: Biosynthesis pathway of MF. From the A. tumefaciens C58 genome annotation, it can be proposed that extracellular mannose can be taken up and phosphorylated by a phosphotransferase system (PTS) (EC 2.7.1.69, Atu0031) yielding Man-6P, which can also be produced from intracellular Fru-6P by Man-6-phosphate isomerase (PMI) (EC 5.3.1.8, Atu3311) activity. The sequential action of phosphomannomutase (PMM) (EC 5.4.2.8, Atu2379) and Man-1P-guanylyl transferase (M-1P-GT) (EC 2.7.7.22, Atu3353) leads to the synthesis of GDP-Man, the mannosyl donor for MF biosynthesis. The Suc biosynthesis pathway in plants and Anabaena sp. PCC 7120 (, , ) is shown for comparison.
Paper: A metabolic pathway leading to mannosylfructose biosynthesis in Agrobacterium tumefaciens uncovers a family of mannosyltransferases. Leticia L. Torres, et al. Proc Natl Acad Sci U S A. 2007 Sep 4;104(36):14318-14323. PMC1964871, F1
Pathway figure: Biosynthesis pathway of MF
